Reaction: TRNA tyr queuosine34 (MNXM1094318) + NAD(+) (MNXM8) + H2O (WATER) = Trnatyr epoxyqueuosine34 (MNXM1094319) + NADH (MNXM10)
Not balanced or not checked.
Compounds:
- TRNA tyr queuosine34 (MNXM1094318; biggM:trnatyrq)
- NAD(+) (MNXM8; chebi:57540), C21H26N7O14P2, charge -1, SMILES NC(=O)C1=CC=C[N+]([C@@H]2O[C@H](COP(=O)([O-])OP(=O)([O-])OC[C@H]3O[C@@H](N4C=NC5=C4N=CN=C5N)[C@H](O)[C@@H]3O)[C@@H](O)[C@H]2O)=C1
- H2O (WATER; mnx:WATER), H2O, charge 0, SMILES [H]O[H]
- Trnatyr epoxyqueuosine34 (MNXM1094319; biggM:trnatyrqo)
- NADH (MNXM10; chebi:57945), C21H27N7O14P2, charge -2, SMILES NC(=O)C1=CN([C@@H]2O[C@H](COP(=O)([O-])OP(=O)([O-])OC[C@H]3O[C@@H](N4C=NC5=C4N=CN=C5N)[C@H](O)[C@@H]3O)[C@@H](O)[C@H]2O)C=CC1

The same reaction in each source database:
- BiGG: H2O H2O + Nicotinamide adenine dinucleotide + TRNA tyr  queuosine34 = H+ + Nicotinamide adenine dinucleotide - reduced + Trnatyr epoxyqueuosine34

Names: Epoxyqueuosine reductase trnatyr

Source identifiers: BiGG QOR2
MetaNetX MNXR162433
